# BMPR1B
Organism: Homo sapiens
Modification: phosphorylation
Protein name: Bone morphogenetic protein receptor type-1B

Substrates and sites (the sources may list a subunit or partner of the modifying enzyme):
- SMAD1: Ser462 [HPRD, KEA, PhosphoSite, SIGNOR, phosphoELM; PMID 10085121, 9136927, 9335504, 9748228]; Ser463 [HPRD, KEA, PhosphoSite, SIGNOR, phosphoELM; PMID 10085121, 9136927, 9335504, 9748228]; Ser465 [BEL-Large-Corpus, HPRD, KEA, PhosphoSite, SIGNOR, phosphoELM; PMID 10085121, 9136927, 9335504, 9748228, 11792802, 15212693]
- SMAD2: Ser464 [HPRD, PhosphoSite, phosphoELM; PMID 9136927]; Ser465 [HPRD, PhosphoSite, phosphoELM; PMID 9136927]; Ser467 [HPRD, PhosphoSite, phosphoELM; PMID 9136927]
- STAMBP: Ser2 [HPRD, KEA, PhosphoSite, SIGNOR, phosphoELM; PMID 11483516]; Ser48 [HPRD, KEA, PhosphoSite, SIGNOR, phosphoELM; PMID 11483516]; Ser243 [HPRD, KEA, PhosphoSite, SIGNOR, phosphoELM; PMID 11483516]; Ser245 [HPRD, KEA, PhosphoSite, SIGNOR, phosphoELM; PMID 11483516]; Ser247 [HPRD, KEA, PhosphoSite, SIGNOR, phosphoELM; PMID 11483516]